Enzyme: Transferred to 1.14.21.5
EC 1.1.3.36
Class: Oxidoreductases > Acting on the CH-OH group of donors > With oxygen as acceptor

Comment
Transferred entry: (S)-canadine synthase. Now EC 1.14.21.5, (S)-canadine synthase

History
EC 1.1.3.36 created 1999, deleted 2002
